Time-course Comparison of Xenobiotic Activators of CAR and PPARA in Mouse Liver
Time-course Comparison of Xenobiotic Activators of CAR and PPARα in Mouse Liver. Pamela K. Ross, et al. Toxicol Appl Pharmacol. ;235(2):199-207. PMC2654411, F6

Expression of genes contributing to the DNA Replication, Recombination, and Repair, Cell Cycle, Cell Death Network (left) was visualized using Ingenuity Pathways Analysis software at 7 days of phenobarbital and 28 days of WY-14,643 treatment. Expression of genes contributing to the Cell Death, Organismal Injury and Abnormalities, and Cancer Network (right) is shown at 28 days of phenobarbital or WY treatment. Nodes shaded green are down-regulated and red nodes are up-regulated genes (shades are representative of FDR) as compared to time-matched controls, and white nodes are molecular mediators that were either not measured on the array or did not contribute to this analysis. See for the identification of biological function and relationships among gene products. Abbreviations: NR0B1, nuclear receptor subfamily 0, group B, member 1 (DAX-1); SCARB1, scavenger receptor class B, member 1; NCAPD2, non-SMC condensin I complex, subunit D2; IFI47, interferon gamma inducible protein 47SMC2; IL1B, interleukin 1, beta ; SP1, Sp1 transcription factor ; AKR1B7, aldo-keto reductase family 1, member B7; SMC4, structural maintenance of chromosomes 4; IRF2, interferon regulatory factor 2; NFYB, nuclear transcription factor Y, beta; NCAPD3, non-SMC condensin II complex, subunit D3; UHRF1, ubiquitin-like, containing PHD and RING finger domains, 1; PKMYT1, protein kinase, membrane associated tyrosine/threonine 1; CDKN1A, cyclin-dependent kinase inhibitor 1A (p21, Cip1); MCM2, minichromosome maintenance complex component 2; SMOC2, SPARC related modular calcium binding 2; C10ORF119, chromosome 10 open reading frame 119; MCM minichromosome maintenance complex component; SPAG5, sperm associated antigen 5; CRKRS, Cdc2-related kinase, arginine/serine-rich; RRM1, ribonucleotide reductase M1; ORC2L, origin recognition complex, subunit 2-like (yeast); AGA, aspartylglucosaminidase; MCM, minichromosome maintenance complex component; CNFTR, ciliary neurotrophic factor receptor; SHOC2, soc-2 suppressor of clear homolog; GNG4, guanine nucleotide binding protein, gamma 4; C, complement component; PRKAR1A, protein kinase, cAMP-dependent, regulatory, type I, alpha; IL17RD, interleukin 17 receptor D; PLC, phospholipase C; EGFR, epidermal growth factor receptor; Mapk, mitogen activated protein kinase; PI3K, pi3-kinase; NQO1, NAD(P)H dehydrogenase, quinone 1; NSDHL, NAD(P) dependent steroid dehydrogenase-like; TFPI2, tissue factor pathway inhibitor 2; LDL, low density lipoprotein complex.

Automatic matches of the figure's words to Homo sapiens gene names (unchecked): GNG4, SHOC2, CNTFR, SCARB1, C5, SMC2, IL18, SP1, PRKAR1A, NFYB, SMC4, IRF2, UHRF1, EGFR, ADCYAP1, POSTN, SYN1, MCM4, NGFR, PASK, RRM1, CD27, CBR3, ORC2, AGA, TFPI2, IL1B, DBF4, MCM6, MCM7
Automatic matches of the figure's words to Mus musculus gene names (unchecked): Nr0b1, Gng4, Shoc2, Cntfr, Scarb1, Smc2, Il18, Sp1, Prkar1a, ras, Nfyb, Smc4, ple, Irf2, Uhrf1, Egfr, Adcyap1, Postn, Dbf, Syn1, Mcm4, Ngfr, Pask, Rrm1, Cd27, Cbr3, Orc2, Aga, Tfpi2, Apo, Il1b, Dbf4, Mcm6, Mcm7
